A KEGG ortholog group

The ortholog described above: U6 snRNP complex subunit PRP24
KEGG ortholog K28739
Symbol: PRP24
